Murein Recycling in Plasmodium vivax Sal-1
Subsystem of iAM_Pv461, a genome-scale metabolic model of Plasmodium vivax Sal-1. It holds 1 reaction.
The model file names no subsystems; reactions are grouped by the subsystem or pathway that their identifiers have in BiGG, VMH, KEGG or MetaCyc, so a group may be only a fragment of its pathway.

1. N-acetylglucosamine kinase (ACGAMK), EC 2.7.1.59
   N-Acetyl-D-glucosamine + ATP -> N-Acetyl-D-glucosamine 6-phosphate + ADP + H+  (cytosol)